A KEGG ortholog group

Functional classification:
KEGG Orthology (KO) > Not Included in Pathway or Brite > Unclassified: signaling and cellular processes > Signaling proteins

This ortholog is protein C6orf15.
KEGG ortholog K25383
Symbol: C6ORF15, STG

Genes in model organisms:
Homo sapiens (human): C6orf15
Mus musculus (house mouse): 2300002M23Rik
Rattus norvegicus (rat): C20h6orf15

References:
Neira M et al. A new gene (rmSTG) specific for taste buds is found by laser capture microdissection. Mamm Genome 12:60-6 (2001) PMID:11178745
